MNXR115782: citrate CoA-transferase

Reaction: citrate + H(+) + S-acetyl-O-[2'-(5-phosphoribosyl)-3'-dephospho-CoA]-L-serine(3-) residue = a citryl-holo [citrate lyase acyl-carrier protein] + acetate
Mass and charge balanced.
Compounds:
- citrate (MNXM1107752; chebi:16947), C6H5O7, charge -3, SMILES O=C([O-])CC(O)(CC(=O)[O-])C(=O)[O-]
- H(+) (MNXM1; mnx:PROTON), H, charge 1, SMILES [H+]
- S-acetyl-O-[2'-(5-phosphoribosyl)-3'-dephospho-CoA]-L-serine(3-) residue (MNXM730565; chebi:137976), C31H46N8O22P3S*2, charge -3, SMILES [*]N[C@@H](COP(=O)([O-])OC[C@H]1O[C@H](O[C@@H]2[C@H](O)[C@@H](COP(=O)([O-])OP(=O)([O-])OCC(C)(C)[C@@H](O)C(=O)NCCC(=O)NCCSC(C)=O)O[C@H]2N2C=NC3=C2N=CN=C3N)[C@H](O)[C@@H]1O)C([*])=O
- a citryl-holo [citrate lyase acyl-carrier protein] (MNXM147971; metacycM:Citrate-Lyase-Citryl-Form), C35H49N8O27P3S*2, charge -4, SMILES [*][NH2+][C@@H](COP(=O)([O-])OC[C@H]1O[C@H](O[C@@H]2[C@H](O)[C@@H](COP(=O)([O-])OP(=O)([O-])OCC(C)(C)[C@@H](O)C(=O)NCCC(=O)NCCSC(=O)CC(O)(CC(=O)[O-])C(=O)[O-])O[C@H]2N2C=NC3=C2N=CN=C3N)[C@H](O)[C@@H]1O)C([*])=O
- acetate (MNXM26; chebi:30089), C2H3O2, charge -1, SMILES CC(=O)[O-]
EC numbers: 2.8.3.10 (citrate CoA-transferase)

The same reaction in each source database:
- MetaCyc CITTRANS-RXN: citrate + an acetyl-holo [citrate lyase acyl-carrier protein] + H+ => a citryl-holo [citrate lyase acyl-carrier protein] + acetate
